Pathway: chlorophyll biosynthesis (light-independent)
Organism: Cyanothece sp. (strain PCC 7425 / ATCC 29141)

Class: Porphyrin-containing compound metabolism

Member: Light-independent protochlorophyllide reductase subunit B, gene chlB (Cyan7425_3666), UniProt B8HSK3, EC 1.3.7.7
  chlorophyllide a + oxidized 2[4Fe-4S]-[ferredoxin] + 2 ADP + 2 phosphate = protochlorophyllide a + reduced 2[4Fe-4S]-[ferredoxin] + 2 ATP + 2 H2O [RHEA:28202]
  Cofactors: [4Fe-4S] cluster
  Evidence for the pathway: by sequence model
Member: Light-independent protochlorophyllide reductase iron-sulfur ATP-binding protein, gene chlL (Cyan7425_3939), UniProt B8HUQ3, EC 1.3.7.7
  chlorophyllide a + oxidized 2[4Fe-4S]-[ferredoxin] + 2 ADP + 2 phosphate = protochlorophyllide a + reduced 2[4Fe-4S]-[ferredoxin] + 2 ATP + 2 H2O [RHEA:28202]
  Cofactors: [4Fe-4S] cluster
  Evidence for the pathway: by sequence model
